A human disease entry

## Genes
- BRCA1 (germline mutation / deletion) (BRCA1 DNA repair associated)
- BRCA2 (germline mutation / deletion) (BRCA2 DNA repair associated)
- MSH2 (germline mutation) (mutS homolog 2)
- MLH1 (germline mutation) (mutL homolog 1)
- ERBB2 (amplification / overexpression) (erb-b2 receptor tyrosine kinase 2)
- K-ras (mutation) (KRAS proto-oncogene, GTPase)
- AKT2 (amplification) (AKT serine/threonine kinase 2)
- PIK3CA (amplification) (phosphatidylinositol-4,5-bisphosphate 3-kinase catalytic subunit alpha)
- c-MYC (overexpression) (MYC proto-oncogene, bHLH transcription factor)
- p53 (mutation / deletion, overexpression) (tumor protein p53)
- CTNNB1 (catenin beta 1)
- PRKN (parkin RBR E3 ubiquitin protein ligase)
- OPCML (opioid binding protein/cell adhesion molecule like)
- AKT1 (AKT serine/threonine kinase 1)
- CDH1 (cadherin 1)

## Pathways
- PI3K-Akt signaling pathway (hsa04151)
- Thyroid hormone signaling pathway (hsa04919)

## Networks
- Cadherin signaling (nt06549)

## Drugs
- Cyclophosphamide
- Melphalan
- Thiotepa
- Gemcitabine hydrochloride
- Paclitaxel
- Topotecan hydrochloride
- Doxorubicin hydrochloride
- Bevacizumab
- Mirvetuximab soravtansine (folate receptor alpha positive)
- Cisplatin
- Carboplatin
- Olaparib (HRD positive)
- Niraparib tosylate (BRCA mutated)
- Rucaparib camsylate (BRCA mutated)
- Altretamine
- Relacorilant
- Avutometinib and defactinib (KRAS-mutated)

The disease described above: Ovarian cancer
KEGG disease H00027
Category: Cancer

Ovarian cancer is the sixth most common cancer and the fifth leading cause of cancer-related death among women in developed countries. Approximately 90% of human ovarian cancer arises within the ovarian surface epithelium (OSE), with the rest originating from granulosa cells or, rarely, stroma or germ cells. Ovarian epithelial tumors are divided into mucinous, serous, endometrioid, and clear cell subtypes. Approximately 10% of ovarian cancers arise in women who have inherited mutations in cancer susceptibility genes (BRCA1 or BRCA2). The vast majority of ovarian cancers are sporadic, resulting from the accumulation of genetic damage over a lifetime. Several specific genes involved in ovarian carcinogenesis have been identified, including the p53 tumor suppressor gene and ERBB2 and PIK3CA oncogenes.

## Classification
- Human diseases in ICD-11 classification > 02 Neoplasms > Malignant neoplasms, except primary neoplasms of lymphoid, haematopoietic, central nervous system or related tissues > Malignant neoplasms, stated or presumed to be primary, of specified sites, except of lymphoid, haematopoietic, central nervous system or related tissues > Malignant neoplasms of female genital organs > 2C73  Malignant neoplasms of ovary
- Pathway-based classification of diseases > Cellular processes > nt06549  Cadherin signaling
- Tumor markers [br08442.html]
- Cancer-associated carbohydrates [br08441.html]

## Cross-references
- ICD-11: 2C73
- MeSH: D010051
- OMIM: 167000

## References
- Shih IeM and Kurman RJ. Ovarian tumorigenesis: a proposed model based on morphological and molecular genetic analysis. Am J Pathol 164:1511-8 (2004) doi:10.1016/S0002-9440(10)63708-X
- Katabuchi H and Okamura H. Cell biology of human ovarian surface epithelial cells and ovarian carcinogenesis. Med Electron Microsc 36:74-86 (2003) doi:10.1007/s00795-002-0196-6
- Wenham RM et al. Molecular aspects of ovarian cancer. Best Pract Res Clin Obstet Gynaecol 16:483-97 (2002) doi:10.1053/beog.2002.0298
- Wright K et al. beta-catenin mutation and expression analysis in ovarian cancer: exon 3 mutations and nuclear translocation in 16% of endometrioid tumours.
- Denison SR et al. Alterations in the common fragile site gene Parkin in ovarian and other cancers. Oncogene 22:8370-8 (2003) doi:10.1038/sj.onc.1207072
- McKie AB et al. The OPCML tumor suppressor functions as a cell surface repressor-adaptor, negatively regulating receptor tyrosine kinases in epithelial ovarian cancer. Cancer Discov 2:156-71 (2012) doi:10.1158/2159-8290.CD-11-0256
- Carpten JD et al. A transforming mutation in the pleckstrin homology domain of AKT1 in cancer. Nature 448:439-44 (2007) doi:10.1038/nature05933
- Blechschmidt K et al. The E-cadherin repressor Snail is associated with lower overall survival of ovarian cancer patients. Br J Cancer 98:489-95 (2008) doi:10.1038/sj.bjc.6604115
